Caption: At the left is depicted the pathway under normal or pathological circumstances; in the middle drawing mTOR inhibition is counterbalanced by Akt activation due to loss of the negative biofeedback circuit; on the right, inhibition of both, mTOR and Akt may result in increased anti-cancer results.
Paper: Nelfinavir and other protease inhibitors in cancer: mechanisms involved in anticancer activity. Tomas Koltai. F1000Res. 2015;4:9. PMC4457118, F7
Pathway figure: Mechanism of synergy between NFV and mTOR inhibitors
